A drug group

## Class
* Neuropsychiatric agent
* DG01478  Dopamine antagonist
* DG01474  Dopamine D2-receptor antagonist
* Metabolizing enzyme substrate
* DG01892  CYP1A2 substrate
* Metabolizing enzyme inhibitor
* DG01645  CYP2D6 inhibitor

This drug group is Asenapine.
KEGG drug group DG03100

## Members
* D11769  Asenapine (INN)  <US>
* D02995  Asenapine maleate (JAN/USAN)  <JP/US>

## Comment
* ATC code: N05AH05
